4,5-dichloro-1,2-dithiol-3-one
Homo sapiens, Comparative Toxicogenomics Database, MeSH C000626272

4,5-dichloro-1,2-dithiol-3-one results in decreased activity of protein:
- DIO1, DIO2, DIO3 (PMID 30561685)
